fadD10 (Medium/long-chain-fatty-acid--[acyl-carrier-protein] ligase FadD10, P9WQ55), Mycobacterium tuberculosis H37Rv

Lipid metabolism enzyme curated in SwissLipids (SLP:000000979). Curated reactions: 2.

1. dodecanoate + ATP + CoA => dodecanoyl-CoA + diphosphate + AMP (RHEA:33624)
2. CoA + ATP + hexadecanoate => hexadecanoyl-CoA + diphosphate + AMP (RHEA:30752)